Reaction: NAD+ + H2O + 4-(Dimethylamino)butanal <-> NADH + 4-(Dimethylamino)butyrate (SABIO-RK)

Homo sapiens: aldehyde dehydrogenase (NAD+) (EC 1.2.1.3), ALDH9A1 (P49189). Source: Kinetic and structural analysis of human ALDH9A1 (PMID 30914451).
  - H2O + 4-(Dimethylamino)butanal + NAD+ => NADH + 4-(Dimethylamino)butyrate; rate law Allosteric feedback inhibition; recombinant; 30 °C; concentration(NAD+) 0.001 M, Vmax 4.7e-06 ± 3e-07 mol s^-1 g^-1, Km(4-(Dimethylamino)butanal) 2.1e-05 ± 4e-06 M, Ki(4-(Dimethylamino)butanal) 0.01088 ± 0.00135 M, concentration(4-(Dimethylamino)butanal) 0 to 0.001 M